Cardiovascular Complications Associated with VEGF Signaling Pathway Inhibition: Similarities to cardiovascular complications that can occur during pregnancy
Cardio-Oncology: How New Targeted Cancer Therapies and Precision Medicine Can Inform Cardiovascular Discovery. Andrew M. Bellinger, et al. Circulation. ;132(23):2248-2258. PMC4863699, Figure 3

Cardiovascular Complications Associated with VEGF Signaling Pathway Inhibition: Similarities to cardiovascular complications that can occur during pregnancy. Central role for VEGF signaling in both models.

Text mining of the figure suggests these Homo sapiens genes: PGF, VEGFA, VEGFB, VEGFD, VEGFC, KDR, FLT1, FLT4
